LPS lipid A biosynthesis in Bacillus mycoides (strain KBAB4) (Bacillus weihenstephanensis)

Class: Bacterial outer membrane biogenesis

Member: Bifunctional protein GlmU, gene glmU (BcerKBAB4_0044), UniProt A9VN62, EC 2.7.7.23, 2.3.1.157
  alpha-D-glucosamine 1-phosphate + acetyl-CoA = N-acetyl-alpha-D-glucosamine 1-phosphate + CoA + H(+) [RHEA:13725]
  N-acetyl-alpha-D-glucosamine 1-phosphate + UTP + H(+) = UDP-N-acetyl-alpha-D-glucosamine + diphosphate [RHEA:13509]
  Cofactors: Mg(2+)
  Location: Cytoplasm
  Function: Catalyzes the last two sequential reactions in the de novo biosynthetic pathway for UDP-N-acetylglucosamine (UDP-GlcNAc). The C-terminal domain catalyzes the transfer of acetyl group from acetyl coenzyme A to glucosamine-1-phosphate (GlcN-1-P) to produce N-acetylglucosamine-1-phosphate (GlcNAc-1-P), which is converted into UDP-GlcNAc by the transfer of uridine 5-monophosphate (from uridine 5-triphosphate), a reaction catalyzed by the N-terminal domain.
  Evidence for the pathway: by sequence model
